MNXR116860: alcohol dehydrogenase (azurin)

Reaction: a primary alcohol (MNXM1107912) + 2 Cu(2+) (MNXM731166) = an aldehyde (MNXM277) + 2 Cu(+) (MNXM734750)
Not balanced or not checked.
Compounds:
- a primary alcohol (MNXM1107912; metacycM:Primary-Alcohols), CH3O*, charge 0, SMILES [*]CO
- Cu(2+) (MNXM731166; chebi:29036), Cu, charge 2, SMILES [Cu+2]
- an aldehyde (MNXM277; chebi:17478), CHO*, charge 0, SMILES [*]C=O
- Cu(+) (MNXM734750; chebi:49552), Cu, charge 1, SMILES [Cu+]
EC numbers: 1.1.9.1 (alcohol dehydrogenase (azurin))

The same reaction in each source database:
- MetaCyc RXN-11335: a primary alcohol + 2 an oxidized azurin => an aldehyde + 2 a reduced azurin + 2 H+
